2'-Hydroxychalcone (cpd06216) in ModelSEED biochemistry

formula C15H12O2, charge 0, mass 224.0; SMILES O=C(/C=C/c1ccccc1)c1ccccc1O; InChIKey AETKQQBRKSELEL-ZHACJKMWSA-N

KEGG C09321

Consumed in:
- 2'-Hydroxychalcone => Flavanone (rxn02075, EC 5.5.1.6)
- 2'-Hydroxychalcone => (2S)-Flavanone (rxn15378, EC 5.5.1.6)